TARBP2: pathway-derived functional interactions
Reactome functional interaction network. Organism: Homo sapiens.

- TARBP2 inhibits (-) and is acted on by [activation, inhibition] ILF3, PRKRA.
- TARBP2 is acted on by [activation, same complex, shared input] EIF2AK2.
- TARBP2 is functionally linked, without direction, to [same complex] AGO2, DICER1.
- TARBP2 is functionally linked, without direction, to [same reaction] ADAR, CENPS, CENPX, DNAJC3, DUS2, FAAP100, FAAP20, FAAP24, FANCA, FANCB, FANCC, FANCE, FANCF, FANCG, FANCL, FANCM, HSPA1B, HSPA8, NCK1, NPM1, SPHK1, STAT1, STAT3.